FK463
KEGG compound C15819
Also called: Micafungin sodium

Properties
* Formula: C56H70N9O23S. Na
* Exact mass: 1291.4203
* Mol weight: 1292.26

Comment
* Same as: D02465

Cross-references
* CAS: 208538-73-2
* PubChem: 47205144
* ChEBI: 80105
* J-GLOBAL: J1.856.181F
